Equation: 7(1)-hydroxychlorophyllide a + NADP(+) = chlorophyllide b + NADPH + H(+)
Left side:
- 7(1)-hydroxychlorophyllide a [71-hydroxychlorophyllide a(2−)]: CHEBI:83357; formula C35H32MgN4O6, charge -2; SMILES C=Cc1c(C)c2n3c1=CC1=[N+]4C(=Cc5c(C)c6c7n5[Mg-2]34[N+]3=C(C=2)[C@@H](C)[C@H](CCC(=O)[O-])C3=C7[C-](C(=O)OC)C6=O)C(CC)=C1CO
- NADP(+) [NADP(3−)]: CHEBI:58349; formula C21H25N7O17P3, charge -3; SMILES NC(=O)c1ccc[n+]([C@@H]2O[C@H](COP(=O)([O-])OP(=O)([O-])OC[C@H]3O[C@@H](n4cnc5c(N)ncnc54)[C@H](OP(=O)([O-])[O-])[C@@H]3O)[C@@H](O)[C@H]2O)c1
Right side:
- chlorophyllide b [chlorophyllide b(2−)]: CHEBI:83356; formula C35H30MgN4O6, charge -2; SMILES C=Cc1c(C)c2n3c1=CC1=[N+]4C(=Cc5c(C)c6c7n5[Mg-2]34[N+]3=C(C=2)[C@@H](C)[C@H](CCC(=O)[O-])C3=C7[C-](C(=O)OC)C6=O)C(CC)=C1C=O
- NADPH [NADPH(4−)]: CHEBI:57783; formula C21H26N7O17P3, charge -4; SMILES NC(=O)C1=CN([C@@H]2O[C@H](COP(=O)([O-])OP(=O)([O-])OC[C@H]3O[C@@H](n4cnc5c(N)ncnc54)[C@H](OP(=O)([O-])[O-])[C@@H]3O)[C@@H](O)[C@H]2O)C=CC1
- H(+) [hydron]: CHEBI:15378; formula H, charge 1; SMILES [H+]
Reaction SMILES (left to right): C=CC1=C(C)/C2=C/C3=[N+]4C(=C5C6=C(C(=O)[C-]5C(=O)OC)/C(C)=C5/C=C7/C(CC)=C(CO)C8=[N+]7[Mg-2]4(N65)N2/C1=C\8)[C@@H](CCC(=O)[O-])[C@@H]3C.NC(=O)C1=CC=C[N+]([C@@H]2O[C@H](COP(=O)([O-])OP(=O)([O-])OC[C@H]3O[C@@H](N4C=NC5=C4N=CN=C5N)[C@H](OP(=O)([O-])[O-])[C@@H]3O)[C@@H](O)[C@H]2O)=C1>>C=CC1=C(C)/C2=C/C3=[N+]4C(=C5C6=C(C(=O)[C-]5C(=O)OC)/C(C)=C5/C=C7/C(CC)=C(C=O)C8=[N+]7[Mg-2]4(N65)N2/C1=C\8)[C@@H](CCC(=O)[O-])[C@@H]3C.NC(=O)C1=CN([C@@H]2O[C@H](COP(=O)([O-])OP(=O)([O-])OC[C@H]3O[C@@H](N4C=NC5=C4N=CN=C5N)[C@H](OP(=O)([O-])[O-])[C@@H]3O)[C@@H](O)[C@H]2O)C=CC1.[H+]
Status: approved, chemically balanced.

Enzymes curated in Swiss-Prot (4 proteins, 2 organisms):
- Oryza sativa subsp. japonica (Rice): NYC1 (Q5N800); NOL (Q84ST4; experimental; PMID:17416733)
- Arabidopsis thaliana (Mouse-ear cress): NOL (Q8LEU3); NYC1 (Q93ZA0)

Literature: PMID:8954166, PMID:9857045, PMID:8576141

Enzyme classification: EC 1.1.1.294, chlorophyll(ide) b reductase
Cross-references: KEGG R08915
Rhea entry RHEA:24772.
